Flavin-containing monooxygenase 3 (gene FMO3, UniProt Q8HYK0, BMDBP00896)

Organism: Bos taurus
Type: enzyme
General function: Involved in FAD binding

Associated metabolites
NADPH; FAD